EC 3.2.1.18: exo-alpha-sialidase (BRENDA) (part 9 of 21)
Reaction: colominic acid + H2O = sialic acid + lactose

Inhibitors (-) (continued):
- lung surfactant protein D (neuraminidase inhibition by lung surfactant protein D correlates with binding of its carbohydrate recognition domain to oligomannose oligosaccharides on the viral hemagglutinin. The effects of lung surfactant protein D are additive with oseltamivir. Neuraminidase inhibition is observed using fetuin or MDCK cells as a substrate, but not in assays using a soluble sialic acid analogue. Lung surfactant protein D has greater neuraminidase inhibitory activity than mannose-binding lectin, which in turn has greater activity than lung surfactant protein A); influenza A virus [Tecle 2007]
- luteolin; influenza A virus, influenza B virus [Liu 2008, Mercader 2010]
- luteolin 7-O-beta-D-glucopyranoside; influenza A virus [Mercader 2010]
- macluraxanthone (competitive); Clostridium perfringens [Ryu 2009]
- mannose-binding lectin (lung surfactant protein D has greater neuraminidase inhibitory activity than mannose-binding lectin, which in turn has greater activity than lung surfactant protein A); influenza A virus [Tecle 2007]
- mercaptoethanol; Homo sapiens [Michalski 1986]
- methyl 4-(acetylamino)-3,5-bis(guanidino)-2-ethoxybenzoate; influenza A virus [Zhang 2008]
- methyl 4-(acetylamino)-3-amino-5-hydroxycyclopent-1-ene-1-carboxylate; influenza A virus [Cui 2010]
- methyl 4-(acetylamino)-5-amino-2-(3-methylbutoxy)benzoate; influenza A virus [Zhang 2008]
- methyl [1-(beta-D-galactopyranosyl)-1H-1,2,3-triazol-4-yl]-carboxylate (28% inhibition at 1 mM); Trypanosoma cruzi [Carvalho 2010]
- methyl [1-(methyl 6-deoxy-beta-D-galactopyranos-6-yl)-1H-1,2,3-triazol-4-yl]-carboxylate (30% inhibition at 1 mM); Trypanosoma cruzi [Carvalho 2010]
- methyl thioglucoside derivatives of sialic acid; Patiria pectinifera [Iriyama 2000]
- Mg2+; Oryctolagus cuniculus, Bos taurus, Homo sapiens [Srivastava 1977, Preti 1974, Li 2011a]
- Mg2+ (1 m Mg2+ reduces activities of isoforms Am0707 and Am2085 to 58.2% and 58.6%, respectively); Akkermansia muciniphila [Huang 2015]
- Mn2+; Oryctolagus cuniculus, Bacteroides fragilis [Srivastava 1977, Guo 2018]
- Mn2+ (28% inhibition at 10 mM); Homo sapiens [Li 2011a]
- myricetin; Homo sapiens, Trypanosoma cruzi, influenza A virus [Arioka 2010, Mercader 2010]
- N-(4-nitrophenyl)-oxamic acid; Homo sapiens, Trypanosoma brucei [Michalski 1986, Engstler 1992]
- N-acetyl-2,3-dehydro-2-deoxyneuraminic acid; Clostridium perfringens [Li 2014]
- N-acetylneuraminic acid; Streptococcus pneumoniae [Hsiao 2009, Parker 2009]
- N-benzyl-N-methyl-1-[1-(beta-D-galactopyranosyl)-1H-1,2,3-triazol-4-yl]-methylamine (22% inhibition at 1 mM); Trypanosoma cruzi [Carvalho 2010]
- N-benzyl-N-methyl-1-[1-(methyl 6-deoxy-beta-D-galactopyranos-6-yl)-1H-1,2,3-triazol-4-yl]-methylamine (17% inhibition at 1 mM); Trypanosoma cruzi [Carvalho 2010]
- N-bromosuccimide; Micromonospora viridifaciens [Abrashev 2000]
- N-bromosuccinimide; Arthrobacter sp., Trypanosoma vivax [Wang 1978, Buratai 2006]
- N-bromosuccinimide (competitive); Trypanosoma evansi [Nok 2003b]
- N-bromosuccinimide (strain L); Paenarthrobacter ureafaciens [Abrashev 2000]
- N-ethylmaleimide; Clostridium chauvoei [Useh 2006]
- N-ethylmaleimide (competitive); Trypanosoma evansi [Nok 2003b]
- Na+; Bacteroides fragilis [Guo 2018]
- Na+ (above 1 mM); Homo sapiens [Tringali 2004]
- neorautenol (noncompetitive inhibition); Clostridium perfringens, Vibrio cholerae serotype O1 [Nguyen 2010]
- Neu5Ac (i.e. alpha-D-N-acetylneuraminic acid, competitive, 17% inhibition at 2 mM, 20% inhibition at 5 mM with substrate 4-methylumbelliferyl-alpha-D-N-acetylneuraminic acid); Cricetulus griseus [Burg 2001]
- Neu5Ac2en (i.e. 2-deoxy-2,3-dehydro-alpha-D-N-acetylneuraminic acid, competitive, 49% inhibition at 0.1 mM, 75% inhibition at 0.5 mM with substrate 4-methylumbelliferyl-alpha-D-N-acetylneuraminic acid); Cricetulus griseus [Burg 2001]
- Neu5Ac2en (inhibits competitively the hydrolysis of KDNalpha-(2-8)-KDN); Crassostrea virginica [Inoue 2001]
- neuraminic acid; Homo sapiens [Martinez-Zorzano 1996]
- NH4+; Homo sapiens, Rhinella arenarum, Bacteroides fragilis [Tallman J.F.; Brady 1973, De Martinez 1973, Guo 2018]
- Ni2+ (2 mM Ni2+ significantly decreases the activity of isoforms Am0705, Am0707 and Am1757 (44.3%, 28.5% and 5.3%, respectively) and fully inhibits isoform Am2085); Akkermansia muciniphila [Huang 2015]
- ononin (30% inhibition at 0.2 mM); unidentified influenza virus [Ryu 2010]
- oseltamivir; unidentified influenza virus, influenza A virus, influenza B virus, Influenza A virus (A/Brisbane/59/2007(H1N1)), H7N9 subtype, Clostridium perfringens, influenza A virus H1N1 [Abed 2008, Richard 2008, Zhang 2008, Liu 2008, Garcia-Sosa 2008, Abed 2009, Cheng 2008, Collins 2008, DUrsi 2009, Sung 2010, Baz 2010, Hurt 2009, Gong 2009, Cui 2010, Mohan 2010, Wu 2013, Tu 2018, Lee 2017, Lloren 2019, Pokorna 2018]
- oseltamivir (molecular dynamics simulation study. In comparison with oseltamivir and zanamivir, peramivir shows strong direct ligand-enzyme hydrogen bonding, less space available in the N1 pocket, and it interacts tightly, via its OH group, with the D51 residue located in the 150-loop region); unidentified influenza virus [Malaisree 2008]
- oseltamivir (the robust neuraminidase activity of the 2009H1N1 virus is responsible for the high sensitivity of the virus to oseltamivir); influenza A virus [Wu 2010]
- oseltamivir carboxylate; influenza A virus, influenza B virus, unidentified influenza virus [Krueger 2008, Yongkiettrakul 2009, Liu 2011, Mohan 2010, Fujisaki 2013, Halbherr 2015, Baek 2015]
- oseltamivir phosphate i.e. Tamiflu; influenza A virus [Naumov 2013]
- p-chloromercuribenzoate; Homo sapiens, Sus scrofa [Tallman J.F.; Brady 1973, Kobayashi 2000]
- p-chloromercuribenzoate (18% residual activity at 10 mM); Clostridium perfringens [Li 2014]
- p-chloromercuribenzoate (50% inhibition at 0.065 mM); Trypanosoma evansi [Nok 2003b]
- p-hydroxy oxamic acid; Trypanosoma vivax [Buratai 2006]
- p-hydroxymercuribenzoate (0.001 mM, complete inhibition); Trypanosoma vivax [Buratai 2006]
- p-hydroxyoxamic acid (competitive); Trypanosoma vivax [Buratai 2006]
- p-nitrophenyloxamic acid (competitive); Clostridium chauvoei [Useh 2006]
- palmatine (reversible non-competitive inhibition); Clostridium perfringens [Kim 2014]
- peramivir; influenza A virus, Influenza A virus (A/Brisbane/59/2007(H1N1)), influenza B virus, unidentified influenza virus, influenza A virus H1N1 [Garcia-Sosa 2008, Abed 2009, Baz 2010, Hurt 2009, Fujisaki 2013, Baek 2015, Tu 2018, Lloren 2019]
- peramivir (molecular dynamics simulation study); unidentified influenza virus [Malaisree 2008]
- phaseollin (competitive inhibitor); Clostridium perfringens, Vibrio cholerae serotype O1 [Nguyen 2010]
- plant extract (extracts of Laminaria saccharina, Fucus vesiculosus, Achillea millefolium, Allium cepa and Hypericum perforatum decrease activity. Extracts of pollen and garlic powder (Allium sativum) produce maximum inhibitory effect, 2fold inhibition after preoral administration); Homo sapiens [Aksenov 2007]
- pseudocoptisine; Clostridium perfringens [Kim 2014]
- pseudodehydrocorydaline; Clostridium perfringens [Kim 2014]
- pterocarpin (noncompetitive); Clostridium perfringens [Ryu 2008]
- pyridoxal 5'-phosphate (65% inhibition at 1 mM); Trypanosoma cruzi [Carvalho 2010]
- quercetin; Clostridium perfringens, Vibrio cholerae serotype O1, influenza A virus [Nguyen 2010, Mercader 2010]
- reduced glutathione; unidentified influenza virus [Rafelson Jr 1966]
- rhamnocitrin (i.e. 3,4',5-trihydroxy-7-methoxyflavone); influenza A virus [Mercader 2010]
- rutin; influenza A virus [Mercader 2010]
- S-(2,4-diaminobutyl)-dihydrogen phosphorothioate (identified by ensemble-based virtual screening); unidentified influenza virus [Cheng 2008]
- scutellarein; influenza A virus [Mercader 2010]
- SDS (0.9% residual activity at 5 mM); Bacteroides thetaiotaomicron [Park 2013]
- sialic acid; influenza A virus [Sung 2010]
- sialyl-2en (inhibits competitively the hydrolysis of Neu5Gcalpha-(2-5)-O-glycolylNeu5Gc); Crassostrea virginica [Inoue 2001]
- siastatin B; Clostridium perfringens [Li 2014]
- sophorapterocarpan A (noncompetitive inhibition); Clostridium perfringens, Vibrio cholerae serotype O1 [Nguyen 2010]
- Sr2+; Rhinella arenarum [De Martinez 1973]
- sulfuretin; influenza A virus, influenza B virus [Liu 2008]
- sulfuretin (i.e. 2-(Z-3',4'-dihydroxyphenylidene)-6-hydroxy-2,3-dihydrobenzofuran-3-one); influenza A virus [Mercader 2010]
- tamiflu; Trypanosoma rangeli [Bueren-Calabuig 2014]
- tetrahydrocoptisine; Clostridium perfringens [Kim 2014]
- thioglycolic acid; unidentified influenza virus [Rafelson Jr 1966]
- vitexin; influenza A virus [Mercader 2010]
- zanamivir; influenza A virus, influenza B virus, unidentified influenza virus, Influenza A virus (A/Brisbane/59/2007(H1N1)), Homo sapiens, Paenarthrobacter ureafaciens, Clostridium perfringens, influenza A virus H1N1 [Richard 2008, Krueger 2008, Garcia-Sosa 2008, Abed 2009, Cheng 2008, Collins 2008, DUrsi 2009, Baz 2010, Hurt 2009, Gong 2009, Cui 2010, Mohan 2010, Li 2011a, Fujisaki 2013, Baek 2015, Yang 2014, Tu 2018, Lee 2017, Lloren 2019]
- zanamivir (inhibition occurs in the millimolar range); Paenarthrobacter ureafaciens, Streptococcus pneumoniae, Vibrio cholerae serotype O1 [Nishikawa 2012]
- zanamivir (inhibition occurs in the nanomolar range); influenza A virus [Nishikawa 2012]
- zanamivir (molecular dynamics simulation study); unidentified influenza virus [Malaisree 2008]
- Zn2+; Bacteroides fragilis, Corynebacterium ulcerans, Bos taurus, Clostridium chauvoei, Entamoeba histolytica, Trypanosoma evansi [Berg 1983, Vertiev 1981, Preti 1974, Heuermann 1991, Nok 2003a, Nok 2003b, Guo 2018]
- Zn2+ (31.9% residual activity at 5 mM); Bacteroides thetaiotaomicron [Park 2013]
- Zn2+ (61% residual activity at 10 mM); Clostridium perfringens [Li 2014]
- Zn2+ (complete inhibition at 2 mM); Akkermansia muciniphila [Huang 2015]
- Zn2+ (slight inhibition); influenza A virus [Johansson 2003]

Ki:
- 0.00000006 mM for zanamivir; influenza A virus [Krueger 2008]
- 0.0000001 mM for oseltamivir carboxylate; influenza A virus [Krueger 2008]
- 0.0000001 mM for zanamivir; influenza B virus [Krueger 2008]
- 0.0000001 mM for zanamivir (wild-type); unidentified influenza virus [Collins 2008]
- 0.00000014 mM for (2R,4S,5R)-5-[(1R,2S)-1-(acetylamino)-2-methoxy-2-methylpentyl]-4-[(1Z)-prop-1-en-1-yl]pyrrolidine-2-carboxylic acid; influenza B virus [Krueger 2008]
- 0.00000021 mM for (2R,4S,5R)-5-[(1R,2S)-1-(acetylamino)-2-methoxy-2-methylpentyl]-4-[(1Z)-prop-1-en-1-yl]pyrrolidine-2-carboxylic acid; influenza A virus [Krueger 2008]
- 0.00000032 mM for oseltamivir (wild-type); unidentified influenza virus [Collins 2008]
- 0.00000046 mM for (3S,4R,5R)-4-acetamido-5-(1-ethylpropoxy)-3-guanidinocyclohex-1-ene-1-carboxylic acid (pH 7.4, 37°C); influenza A virus [Mohan 2010]
- 0.0000006 mM for (2R,4S,5R)-5-[(1R,2R)-1-(acetylamino)-2-methoxybut-3-en-1-yl]-4-[(1Z)-prop-1-en-1-yl]pyrrolidine-2-carboxylic acid; influenza B virus [Krueger 2008]
- 0.00000067 mM for (2R,4S,5R)-5-[(1R,2R)-1-(acetylamino)-2-methoxypent-4-en-1-yl]-4-[(1Z)-prop-1-en-1-yl]pyrrolidine-2-carboxylic acid; influenza B virus [Krueger 2008]
- 0.0000011 mM for oseltamivir carboxylate; influenza B virus [Krueger 2008]
- 0.0000012 mM for (2R,4S,5R)-5-[(1R,2S)-1-(acetylamino)-2-hydroxy-2-methylpentyl]-4-[(1Z)-prop-1-en-1-yl]pyrrolidine-2-carboxylic acid; influenza B virus [Krueger 2008]
- 0.0000013 mM for (2R,4S,5R)-5-[(1R,2S)-1-(acetylamino)-2-hydroxy-2-methylpentyl]-4-[(1Z)-prop-1-en-1-yl]pyrrolidine-2-carboxylic acid; influenza A virus [Krueger 2008]
- 0.0000013 mM for (2R,4S,5R)-5-[(2S)-1-(acetylamino)-2-hydroxypentyl]-4-[(1Z)-prop-1-en-1-yl]pyrrolidine-2-carboxylic acid; influenza B virus [Krueger 2008]
- 0.0000013 mM for oseltamivir carboxylate (wild-type, pH 6.5, 37°C); unidentified influenza virus [Yongkiettrakul 2009]
- 0.0000015 mM for (3S,4R,5R)-4-acetamido-3-amino-5-(1-ethylpropoxy)cyclohex-1-ene-1-carboxylic acid (pH 7.4, 37°C); influenza A virus [Mohan 2010]
- 0.0000016 mM for (2R,4S,5R)-5-[(2S)-1-(acetylamino)-2-hydroxypent-4-en-1-yl]-4-[(1Z)-prop-1-en-1-yl]pyrrolidine-2-carboxylic acid; influenza B virus [Krueger 2008]
- 0.000002 mM for (2R,4S,5R)-5-[(1S,2S)-1-(acetylamino)-2-hydroxybut-3-en-1-yl]-4-[(1Z)-prop-1-en-1-yl]pyrrolidine-2-carboxylic acid; influenza B virus [Krueger 2008]
- 0.0000024 mM for oseltamivir carboxylate (recombinant head domain, pH 6.5, 37°C); unidentified influenza virus [Yongkiettrakul 2009]
- 0.0000028 mM for (2R,4S,5R)-5-[(1S,2S)-1-(acetylamino)-2-hydroxybutyl]-4-[(1Z)-prop-1-en-1-yl]pyrrolidine-2-carboxylic acid; influenza B virus [Krueger 2008]
- 0.0000048 mM for (2R,4S,5R)-5-[(1R,2R)-1-(acetylamino)-2-ethoxybut-3-en-1-yl]-4-[(1Z)-prop-1-en-1-yl]pyrrolidine-2-carboxylic acid; influenza B virus [Krueger 2008]
- 0.0000053 mM for (2R,4S,5R)-5-[(2S)-1-(acetylamino)-2-hydroxypentyl]-4-[(1Z)-prop-1-en-1-yl]pyrrolidine-2-carboxylic acid; influenza A virus [Krueger 2008]
- 0.00001 mM for (2R,4S,5R)-5-[(2S)-1-(acetylamino)-2-hydroxypent-4-en-1-yl]-4-[(1Z)-prop-1-en-1-yl]pyrrolidine-2-carboxylic acid; influenza A virus [Krueger 2008]
- 0.0000115 mM for (2R,4S,5R)-5-[(1S,2S)-1-(acetylamino)-2-hydroxybutyl]-4-[(1Z)-prop-1-en-1-yl]pyrrolidine-2-carboxylic acid; influenza A virus [Krueger 2008]
- 0.000016 mM for 6,6-dimethyl-1-(3-[(3-nitrobenzyl)oxy]phenyl)-1,3,5-triazinane-2,4-diimine (predicted Ki value); unidentified influenza virus [Cheng 2008]
- 0.0000173 mM for (2R,4S,5R)-5-[(1R,2R)-1-(acetylamino)-2-methoxypent-4-en-1-yl]-4-[(1Z)-prop-1-en-1-yl]pyrrolidine-2-carboxylic acid; influenza A virus [Krueger 2008]
- 0.0000198 mM for (2R,4S,5R)-5-[(1R,2R)-1-(acetylamino)-2-methoxybut-3-en-1-yl]-4-[(1Z)-prop-1-en-1-yl]pyrrolidine-2-carboxylic acid; influenza A virus [Krueger 2008]
- 0.000021 mM for (2R,4S,5R)-5-[(1R,2R)-1-(acetylamino)-2-ethoxybut-3-en-1-yl]-4-[(1Z)-prop-1-en-1-yl]pyrrolidine-2-carboxylic acid; influenza A virus [Krueger 2008]
- 0.000024 mM for oseltamivir (wild type enzyme, at 37°C, pH not specified in the publication); influenza A virus H1N1 [Pokorna 2018]
- 0.000025 mM for (2R,4S,5R)-5-[(1S,2S)-1-(acetylamino)-2-hydroxybut-3-en-1-yl]-4-[(1Z)-prop-1-en-1-yl]pyrrolidine-2-carboxylic acid; influenza A virus [Krueger 2008]
- 0.000026 mM for 2,4-diaminohexahydropyrimidine-5-carbonitrile (predicted Ki value); unidentified influenza virus [Cheng 2008]
- 0.0000367 mM for asteropine A; Clostridium perfringens [Takada 2006]
- 0.00004 mM for 3-hydroxy-4-[(E)-naphthalen-1-yldiazenyl]naphthalene-2,7-disulfonic acid (predicted Ki value); unidentified influenza virus [Cheng 2008]
- 0.000058 mM for 1,3,6,7-tetrahydroxy-2-(3-methylbut-2-enyl)-8-(2-methylbut-3-en-2-yl)-9H-xanthen-9-one (pH 5.0, 37°C); Clostridium perfringens [Ryu 2009]
- 0.000063 mM for oseltamivir (predicted Ki value); unidentified influenza virus [Cheng 2008]
- 0.000072 mM for (3S,4R,5R)-4-acetamido-5-(1-ethyl-propoxy)-3-[4-(1-hydroxypropyl)[1,2,3]triazol-1-yl]cyclohex-1-ene-1-carboxylic acid (pH 7.4, 37°C); influenza A virus [Mohan 2010]
- 0.000098 mM for cudraxanthone M (pH 5.0, 37°C); Clostridium perfringens [Ryu 2009]
- 0.000103 mM for macluraxanthone (pH 5.0, 37°C); Clostridium perfringens [Ryu 2009]
- 0.00013 mM for (3S,4R,5R)-4-acetamido-5-(1-ethylpropoxy)-3-[4-(1-hydroxy-1-methylethyl)[1,2,3]triazol-1-yl]cyclohex-1-ene-1-carboxylic acid (pH 7.4, 37°C); influenza A virus [Mohan 2010]
- 0.000133 mM for zanamivir (predicted Ki value); unidentified influenza virus [Cheng 2008]
- 0.000136 mM for cudratricusxanthone (pH 5.0, 37°C); Clostridium perfringens [Ryu 2009]
- 0.000138 mM for cudraxanthone L (pH 5.0, 37°C); Clostridium perfringens [Ryu 2009]
- 0.00018 mM for 2-(1,3-dioxo-1,3-dihydro-2H-isoindol-2-yl)-3-(4-hydroxy-3-nitrophenyl)propanoic acid (predicted Ki value); unidentified influenza virus [Cheng 2008]
- 0.000187 mM for 11,17-dihydroxy-3,20-dioxopregn-4-en-21-yl cyclopentanecarboxylate (predicted Ki value); unidentified influenza virus [Cheng 2008]
- 0.0002 mM for S-(2,4-diaminobutyl)-dihydrogen phosphorothioate (predicted Ki value); unidentified influenza virus [Cheng 2008]
- 0.00024 mM for erysubin E; Clostridium perfringens [Nguyen 2010]
- 0.00031 mM for cristacarpin; Clostridium perfringens [Nguyen 2010]
- 0.00034 mM for asteropine A; Vibrio cholerae serotype O1 [Takada 2006]
- 0.00035 mM for asteropine A; Salmonella enterica subsp. enterica serovar Typhimurium [Takada 2006]
- 0.00045 mM for oseltamivir (mutant enzyme S247N, at 37°C, pH not specified in the publication); influenza A virus H1N1 [Pokorna 2018]
- 0.00046 mM for (3S,4R,5R)-4-acetamido-5-(1-ethylpropoxy)-3-[4-(3-hydroxypropyl)[1,2,3]triazol-1-yl]cyclohex-1-ene-1-carboxylic acid (pH 7.4, 37°C); influenza A virus [Mohan 2010]
- 0.0007 mM for oseltamivir (mutant enzyme I223V, at 37°C, pH not specified in the publication); influenza A virus H1N1 [Pokorna 2018]
- 0.00089 mM for 6-chloro-9,10-dihydro-4,5,7-trihydroxy-9,10-dioxo-2-anthracenecarboxylate (in 50 mMTris-HCl pH7.5, at 25°C); Trypanosoma cruzi [Arioka 2010]
- 0.0012 mM for (3S,4R,5R)-4-acetamido-5-(1-ethylpropoxy)-3-(4-phenethyl-[1,2,3]triazol-1-yl)cyclohex-1-ene-1-carboxylic acid (pH 7.4, 37°C); influenza A virus [Mohan 2010]
- 0.00121 mM for erythribyssin O; Clostridium perfringens [Nguyen 2010]
- 0.0017 mM for pterocarpin; Clostridium perfringens [Ryu 2008]
- 0.00178 mM for sophorapterocarpan A; Clostridium perfringens [Nguyen 2010]
- 0.0018 mM for erystagallin A; Clostridium perfringens [Nguyen 2010]
- 0.00209 mM for calopocarpin; Clostridium perfringens [Nguyen 2010]
- 0.0021 mM for (6aS,12aS)-6a,12a-dihydro-6H-[1,3]dioxolo[5,6][1]benzofuro[3,2-c]chromen-3-ol; Clostridium perfringens [Ryu 2008]
- 0.00255 mM for eryvarin D; Clostridium perfringens [Nguyen 2010]
- 0.00383 mM for demethylmedicarpin; Clostridium perfringens [Nguyen 2010]
- 0.00413 mM for erythribyssin L; Clostridium perfringens [Nguyen 2010]
- 0.0048 mM for (3S,4R,5R)-4-acetamido-5-(1-ethylpropoxy)-3-[4-(1-hydroxycyclohexyl)[1,2,3]triazol-1-yl]cyclohex-1-ene-1-carboxylic acid (pH 7.4, 37°C); influenza A virus [Mohan 2010]
- 0.00484 mM for phaseollin; Clostridium perfringens [Nguyen 2010]
- 0.0053 mM for 2-Deoxy-2,3-didehydro-N-acetylneuraminic acid (pH 6.5, 37°C, versus 4-methylumbelliferyl-alpha-D-N-acetylneuraminic acid); Trypanosoma evansi [Nok 2003b]
- 0.0058 mM for (3S,4R,5R)-4-acetamido-3-[4-((17alpha)-estra-1,3,5(10)-triene-3,17-dihydroxy-17-yl)[1,2,3]triazol-1-yl]-5-(1-ethylpropoxy)cyclohex-1-ene-1-carboxylic acid (pH 7.4, 37°C); influenza A virus [Mohan 2010]
- 0.01096 mM for isoneorautenol; Clostridium perfringens [Nguyen 2010]
- 0.011 mM for (3S,4R,5R)-4-acetamido-5-(1-ethylpropoxy)-3-[4-(1-hydroxycyclopentyl)[1,2,3]triazol-1-yl]cyclohex-1-ene-1-carboxylic acid (pH 7.4, 37°C); influenza A virus [Mohan 2010]
- 0.0152 mM for erysubin D; Clostridium perfringens [Nguyen 2010]
- 0.019 mM for (1R/S,4R,5R)-4-acetamido-5-(1-ethylpropoxy)-3-[4-(1-hydroxy-1-methylethyl)[1,2,3]triazol-1-yl]cyclohex-2-ene-1-carboxylic acid (pH 7.4, 37°C); influenza A virus [Mohan 2010]
- 0.02174 mM for neorautenol; Clostridium perfringens [Nguyen 2010]
- 0.027 mM for oseltamivir (mutant enzyme H275Y, at 37°C, pH not specified in the publication); influenza A virus H1N1 [Pokorna 2018]
- 0.028 mM for 2,3-didehydro-2-deoxy-N-acetylneuraminic acid (pH 4.6, 37°C, native wild-type enzyme); Human respirovirus 1 [Wang 2001]
- 0.03 mM for 2,3-didehydroneuraminic acid (pH 5.5, 37°C); Entamoeba histolytica [Nok 2003a]
- 0.03 mM for p-nitrophenyl oxamic acid; Clostridium chauvoei [Useh 2006]
- 0.035 mM for 2-deoxy-2,3-dehydro-N-acetyl neuraminic acid (pH 7.0 and 37°C); Bacteroides thetaiotaomicron [Park 2013]
- 0.04 mM for 2,3 didehydroneuraminic acid; Clostridium chauvoei [Useh 2006]
- 0.04 mM for p-chloromercuribenzoate (pH 6.5, 37°C, versus 4-methylumbelliferyl-alpha-D-N-acetylneuraminic acid); Trypanosoma evansi [Nok 2003b]
- 0.042 mM for N-bromosuccinimide (pH 6.5, 37°C, versus 4-methylumbelliferyl-alpha-D-N-acetylneuraminic acid); Trypanosoma evansi [Nok 2003b]
- 0.053 mM for N-ethylmaleimide (pH 6.5, 37°C, versus 4-methylumbelliferyl-alpha-D-N-acetylneuraminic acid); Trypanosoma evansi [Nok 2003b]
- 0.06 mM for (1R/S,4R,5R)-4-acetamido-5-(1-ethylpropoxy)-3-(4-phenethyl-[1,2,3]triazol-1-yl)cyclohex-2-ene-1-carboxylic acid (pH 7.4, 37°C); influenza A virus [Mohan 2010]

References:
[Michalski 1986] Michalski, J.C.; Corfield, A.P.; Schauer, R. Properties of human liver lysosomal sialidase (1986), Biol. Chem. Hoppe-Seyler, 367, 715-722.
[Berg 1983] Berg, J.O.; Lindqvist, L.; Andersson, G.; Nord, C.E. Neuraminidase in Bacteroides fragilis (1983), Appl. Environ. Microbiol., 46, 75-80.
[Vertiev 1981] Vertiev, Y.V.; Ezepchuk Y.V. Purification and characterization of some enzymatic properties of neuraminidase from Corynebacterium ulcerans (1981), Hoppe-Seyler's Z. Physiol. Chem., 362, 1339-1344.
[Wang 1978] Wang, P.; Tanenbaum, S.W.; Flashner, M. Purification and properties of Arthrobacter neurminidase (1978), Biochim. Biophys. Acta, 523, 170-180.
[Srivastava 1977] Srivastava, P.N.; Abou-Issa, H. Purification and properties of rabbit spermatozoal acrosomal neuraminidase (1977), Biochem. J., 161, 193-200.
[Preti 1974] Preti, A.; Lombardo, A.; Cestaro, B.; Zambotti, S.; Tettamanti, G. Studies on brain membrane-bound neuraminidase (1974), Biochim. Biophys. Acta, 350, 406-414.
[Tallman J.F.; Brady 1973] Tallman J.F.; Brady, R.O. The purification and properties of a mammalian neuraminidase (sialidase) (1973), Biochim. Biophys. Acta, 293, 434-443.
[Rafelson Jr 1966] Rafelson Jr, M.E.; Gold, S.; Priede, I. Neuraminidase (sialidase) from influenza virus (1966), Methods Enzymol., 8, 677-680.
[De Martinez 1973] De Martinez, N.R.; Olavarria, J.M. Metabolism of sialic acids in toad oviduct (1973), Biochim. Biophys. Acta, 320, 301-310.
[Engstler 1992] Engstler, M.; Reuter, G.; Schauer, R. Purification and characterization of a novel sialidase found in procyclic culture forms of Trypanosoma brucei (1992), Mol. Biochem. Parasitol., 54, 21-30.
[Kobayashi 2000] Kobayashi, T.; Ito, M.; Ikeda, K.; Tannaka, K.; Saito, M. Purification and characterization of a membrane-bound sialidase from pig liver (2000), J. Biochem., 127, 569-575.
[Martinez-Zorzano 1996] Martinez-Zorzano, V.S.; Feijoo, C.; de la Cadena, M.P.; Butron, M.; Fernandez-Briera, A.; Rodriguez-Berrocal, F.J. Human colon sialidase: characterization and activity levels in normal mucosa and colonic adenocarcinoma (1996), Enzyme Protein, 48, 282-290.
[Heuermann 1991] Heuermann, D.; Roggentin, P.; Kleineidam, R.G.; Schauer, R. Purification and characterization of a sialidase from Clostridium chauvoei NC08596 (1991), Glycoconj. J., 8, 95-101.
[Inoue 2001] Inoue, S.; Lin, S.L.; Inoue, Y.; Groves, D.R.; Thomson, R.J.; von Itzstein, M.; Pavlova, N.V.; Li, S.C.; Li, Y.T. A unique sialidase that cleaves the Neu5Gcalpha2->5-OglycolylNeu5Gc linkage: comparison of its specificity with that of three microbial sialidases toward four sialic acid dimers (2001), Biochem. Biophys. Res. Commun., 280, 104-109.
[Burg 2001] Burg, M.; Muthing, J. Characterization of cytosolic sialidase from Chinese hamster ovary cells: part I: cloning and expression of soluble sialidase in Escherichia coli (2001), Carbohydr. Res., 330, 335-346.
[Iriyama 2000] Iriyama, N.; Takeuchi, N.; Shiraishi, T.; Izumi, K.; Sawada, M.T.; Takahashi, N.; Furuhata, K.; Ogura, H.; Uda, Y. Enzymatic properties of sialidase from the ovary of the starfish, Asterina pectinifera (2000), Comp. Biochem. Physiol. B, 126, 561-569.
[Abrashev 2000] Abrashev, I.; Dulguerova, G. Neuraminidases (sialidases) from bacterial origin (2000), Exp. Pathol. Parasitol., 4, 35-40.
[Johansson 2003] Johansson, B.E.; Brett, I.C. Variation in the divalent cation requirements of influenza A virus N2 neuraminidases (2003), J. Biochem., 134, 345-352.
[Wang 2001] Wang, Z.M.; Tong, L.L.; Grant, D.; Cihlar, T. Expression and characterization of soluble human parainfluenza virus type 1 hemagglutinin-neuraminidase glycoprotein (2001), J. Virol. Methods, 98, 53-61.
[Nok 2003a] Nok, A.J.; Rivera, W. Characterization of sialidase from Entamoaeba hystolitica and possible pathogenic role in amebiasis (2003), Parasitol. Res., 89, 302-307.
[Nok 2003b] Nok, A.J.; Nzelibe, H.C.; Yako, S.K. Trypanosoma evansi sialidase: surface localization, properties and hydrolysis of ghost red blood cells and brain cells-implications in trypanosomiasis (2003), Z. Naturforsch. C, 58, 594-601.
[Buratai 2006] Buratai, L.B.; Nok, A.J.; Ibrahim, S.; Umar, I.A.; Esievo, K.A. Characterization of sialidase from bloodstream forms of Trypanosoma vivax (2006), Cell Biochem. Funct., 24, 71-77.
[Tringali 2004] Tringali, C.; Papini, N.; Fusi, P.; Croci, G.; Borsani, G.; Preti, A.; Tortora, P.; Tettamanti, G.; Venerando, B.; Monti, E. Properties of recombinant human cytosolic sialidase HsNEU2: The enzyme hydrolyzes monomerically dispersed GM1 ganglioside molecules (2004), J. Biol. Chem., 279, 3169-3179.
[Abed 2008] Abed, Y.; Nehme, B.; Baz, M.; Boivin, G. Activity of the neuraminidase inhibitor A-315675 against oseltamivir-resistant influenza neuraminidases of N1 and N2 subtypes (2008), Antiviral Res., 77, 163-166.
[Tecle 2007] Tecle, T.; White, M.R.; Crouch, E.C.; Hartshorn, K.L. Inhibition of influenza viral neuraminidase activity by collectins (2007), Arch. Virol., 152, 1731-1742.
[Aksenov 2007] Aksenov, D.V.; Kaplun, V.V.; Tertov, V.V.; Sobenin, I.A.; Orekhov, A.N. Effect of plant extracts on trans-sialidase activity in human blood plasma (2007), Bull. Exp. Biol. Med., 143, 46-50.
[Useh 2006] Useh, N.M.; Ajanusi, J.O.; Esievo, K.A.; Nok, A.J. Characterization of a sialidase (neuraminidase) isolated from Clostridium chauvoei (Jakari strain) (2006), Cell Biochem. Funct., 24, 347-352.
[Takada 2006] Takada, K.; Hamada, T.; Hirota, H.; Nakao, Y.; Matsunaga, S.; van Soest, R.W.; Fusetani, N. Asteropine A, a sialidase-inhibiting conotoxin-like peptide from the marine sponge Asteropus simplex (2006), Chem. Biol., 13, 569-574.
[Richard 2008] Richard, M.; Deleage, C.; Barthelemy, M.; Lin, Y.P.; Hay, A.; Lina, B.; Ferraris, O. Impact of influenza A virus neuraminidase mutations on the stability, activity, and sensibility of the neuraminidase to neuraminidase inhibitors (2008), J. Clin. Virol., 41, 20-24.
[Krueger 2008] Krueger, A.C.; Xu, Y.; Kati, W.M.; Kempf, D.J.; Maring, C.J.; McDaniel, K.F.; Molla, A.; Montgomery, D.; Kohlbrenner, W.E. Synthesis of potent pyrrolidine influenza neuraminidase inhibitors (2008), Bioorg. Med. Chem. Lett., 18, 1692-1695.
[Ryu 2008] Ryu, Y.B.; Curtis-Long, M.J.; Kim, J.H.; Jeong, S.H.; Yang, M.S.; Lee, K.W.; Lee, W.S.; Park, K.H. Pterocarpans and flavanones from Sophora flavescens displaying potent neuraminidase inhibition (2008), Bioorg. Med. Chem. Lett., 18, 6046-6049.
[Zhang 2008] Zhang, J.; Wang, Q.; Fang, H.; Xu, W.; Liu, A.; Du, G. Design, synthesis, inhibitory activity, and SAR studies of hydrophobic p-aminosalicylic acid derivatives as neuraminidase inhibitors (2008), Bioorg. Med. Chem., 16, 3839-3847.
[Liu 2008] Liu, A.L.; Wang, H.D.; Lee, S.M.; Wang, Y.T.; Du, G.H. Structure-activity relationship of flavonoids as influenza virus neuraminidase inhibitors and their in vitro anti-viral activities (2008), Bioorg. Med. Chem., 16, 7141-7147.
[Ryu 2009] Ryu, Y.B.; Curtis-Long, M.J.; Lee, J.W.; Kim, J.H.; Kim, J.Y.; Kang, K.Y.; Lee, W.S.; Park, K.H. Characteristic of neuraminidase inhibitory xanthones from Cudrania tricuspidata (2009), Bioorg. Med. Chem., 17, 2744-2750.
[Garcia-Sosa 2008] Garcia-Sosa, A.T.; Sild, S.; Maran, U. Design of multi-binding-site inhibitors, ligand efficiency, and consensus screening of avian influenza H5N1 wild-type neuraminidase and of the oseltamivir-resistant H274Y variant (2008), J. Chem. Inf. Model., 48, 2074-2080.
[Abed 2009] Abed, Y.; Baz, M.; Boivin, G. A novel neuraminidase deletion mutation conferring resistance to oseltamivir in clinical influenza A/H3N2 virus (2009), J. Infect. Dis., 199, 180-183.
[Cheng 2008] Cheng, L.S.; Amaro, R.E.; Xu, D.; Li, W.W.; Arzberger, P.W.; McCammon, J.A. Ensemble-based virtual screening reveals potential novel antiviral compounds for avian influenza neuraminidase (2008), J. Med. Chem., 51, 3878-3894.
[Yongkiettrakul 2009] Yongkiettrakul, S.; Boonyapakron, K.; Jongkaewwattana, A.; Wanitchang, A.; Leartsakulpanich, U.; Chitnumsub, P.; Eurwilaichitr, L.; Yuthavong, Y. Avian influenza A/H5N1 neuraminidase expressed in yeast with a functional head domain (2009), J. Virol. Methods, 156, 44-51.
[Collins 2008] Collins, P.J.; Haire, L.F.; Lin, Y.P.; Liu, J.; Russell, R.J.; Walker, P.A.; Skehel, J.J.; Martin, S.R.; Hay, A.J.; Gamblin, S.J. Crystal structures of oseltamivir-resistant influenza virus neuraminidase mutants (2008), Nature, 453, 1258-1261.
[Malaisree 2008] Malaisree, M.; Rungrotmongkol, T.; Decha, P.; Intharathep, P.; Aruksakunwong, O.; Hannongbua, S. Understanding of known drug-target interactions in the catalytic pocket of neuraminidase subtype N1 (2008), Proteins, 71, 1908-1918.
[Hsiao 2009] Hsiao, Y.S.; Parker, D.; Ratner, A.J.; Prince, A.; Tong, L. Crystal structures of respiratory pathogen neuraminidases (2009), Biochem. Biophys. Res. Commun., 380, 467-471.
[DUrsi 2009] DUrsi, P.; Chiappori, F.; Merelli, I.; Cozzi, P.; Rovida, E.; Milanesi, L. Virtual screening pipeline and ligand modelling for H5N1 neuraminidase (2009), Biochem. Biophys. Res. Commun., 383, 445-449.
[Ryu 2010] Ryu, Y.B.; Kim, J.H.; Park, S.J.; Chang, J.S.; Rho, M.C.; Bae, K.H.; Park, K.H.; Lee, W.S. Inhibition of neuraminidase activity by polyphenol compounds isolated from the roots of Glycyrrhiza uralensis (2010), Bioorg. Med. Chem. Lett., 20, 971-974.
[Arioka 2010] Arioka, S.; Sakagami, M.; Uematsu, R.; Yamaguchi, H.; Togame, H.; Takemoto, H.; Hinou, H.; Nishimura, S. Potent inhibitor scaffold against Trypanosoma cruzi trans-sialidase (2010), Bioorg. Med. Chem., 18, 1633-1640.
[Carvalho 2010] Carvalho, I.; Andrade, P.; Campo, V.L.; Guedes, P.M.; Sesti-Costa, R.; Silva, J.S.; Schenkman, S.; Dedola, S.; Hill, L.; Rejzek, M.; Nepogodiev, S.A.; Field, R.A. Click chemistry synthesis of a library of 1,2,3-triazole-substituted galactose derivatives and their evaluation against Trypanosoma cruzi and its cell surface trans-sialidase (2010), Bioorg. Med. Chem., 18, 2412-2427.
[Nguyen 2010] Nguyen, P.H.; Nguyen, T.N.; Kang, K.W.; Ndinteh, D.T.; Mbafor, J.T.; Kim, Y.R.; Oh, W.K. Prenylated pterocarpans as bacterial neuraminidase inhibitors (2010), Bioorg. Med. Chem., 18, 3335-3344.
[Mercader 2010] Mercader, A.G.; Pomilio, A.B. QSAR study of flavonoids and biflavonoids as influenza H1N1 virus neuraminidase inhibitors (2010), Eur. J. Med. Chem., 45, 1724-1730.
[Parker 2009] Parker, D.; Soong, G.; Planet, P.; Brower, J.; Ratner, A.J.; Prince, A. The NanA neuraminidase of Streptococcus pneumoniae is involved in biofilm formation (2009), Infect. Immun., 77, 3722-3730.
[Sung 2010] Sung, J.C.; Van Wynsberghe, A.W.; Amaro, R.E.; Li, W.W.; McCammon, J.A. Role of secondary sialic acid binding sites in influenza N1 neuraminidase (2010), J. Am. Chem. Soc., 132, 2883-2885.
[Baz 2010] Baz, M.; Abed, Y.; Simon, P.; Hamelin, M.E.; Boivin, G. Effect of the neuraminidase mutation H274Y conferring resistance to oseltamivir on the replicative capacity and virulence of old and recent human influenza A(H1N1) viruses (2010), J. Infect. Dis., 201, 740-745.
[Hurt 2009] Hurt, A.C.; Holien, J.K.; Parker, M.; Kelso, A.; Barr, I.G. Zanamivir-resistant influenza viruses with a novel neuraminidase mutation (2009), J. Virol., 83, 10366-10373.
[Gong 2009] Gong, K.; Li, L.; Wang, J.F.; Cheng, F.; Wei, D.Q.; Chou, K.C. Binding mechanism of H5N1 influenza virus neuraminidase with ligands and its implication for drug design (2009), Med. Chem., 5, 242-249.
[Cui 2010] Cui, Y.; Jiao, Z.; Gong, J.; Yu, Q.; Zheng, X.; Quan, J.; Luo, M.; Yang, Z. Development of new stereodiverse diaminocyclitols as inhibitors of influenza virus neuraminidase (2010), Org. Lett., 12, 4-7.
[Liu 2011] Liu, Y.; Jing, F.; Xu, Y.; Xie, Y.; Shi, F.; Fang, H.; Li, M.; Xu, W. Design, synthesis and biological activity of thiazolidine-4-carboxylic acid derivatives as novel influenza neuraminidase inhibitors (2011), Bioorg. Med. Chem., 19, 2342-2348.
[Mohan 2010] Mohan, S.; McAtamney, S.; Haselhorst, T.; von Itzstein, M.; Pinto, B.M. Carbocycles related to oseltamivir as influenza virus group-1-specific neuraminidase inhibitors. Binding to N1 enzymes in the context of virus-like particles (2010), J. Med. Chem., 53, 7377-7391.
[Li 2011a] Li, Y.; Cao, H.; Yu, H.; Chen, Y.; Lau, K.; Qu, J.; Thon, V.; Sugiarto, G.; Chen, X. Identifying selective inhibitors against the human cytosolic sialidase NEU2 by substrate specificity studies (2011), Mol. Biosyst., 7, 1060-1072.
[Wu 2010] Wu, J.; Zhang, F.; Wang, M.; Xu, C.; Song, J.; Zhou, J.; Lin, X.; Zhang, Y.; Wu, X.; Tan, W.; Lu, J.; Zhao, H.; Gao, J.; Zhao, P.; Lu, J.; Wang, Y. Characterization of neuraminidases from the highly pathogenic avian H5N1 and 2009 pandemic H1N1 influenza A viruses (2010), PLoS ONE, 5, e15825.
[Li 2014] Li, J.; McClane, B.A. The sialidases of Clostridium perfringens type D strain CN3718 differ in their properties and sensitivities to inhibitors (2014), Appl. Environ. Microbiol., 80, 1701-1709.
[Park 2013] Park, K.H.; Kim, M.G.; Ahn, H.J.; Lee, D.H.; Kim, J.H.; Kim, Y.W.; Woo, E.J. Structural and biochemical characterization of the broad substrate specificity of Bacteroides thetaiotaomicron commensal sialidase (2013), Biochim. Biophys. Acta, 1834, 1510-1519.
[Kim 2014] Kim, J.H.; Ryu, Y.B.; Lee, W.S.; Kim, Y.H. Neuraminidase inhibitory activities of quaternary isoquinoline alkaloids from Corydalis turtschaninovii rhizome (2014), Bioorg. Med. Chem., 22, 6047-6052.
[Wu 2013] Wu, Y.; Bi, Y.; Vavricka, C.J.; Sun, X.; Zhang, Y.; Gao, F.; Zhao, M.; Xiao, H.; Qin, C.; He, J.; Liu, W.; Yan, J.; Qi, J.; Gao, G.F. Characterization of two distinct neuraminidases from avian-origin human-infecting H7N9 influenza viruses (2013), Cell Res., 23, 1347-1355.
[Naumov 2013] Naumov, P.; Yasuda, N.; Rabeh, W.M.; Bernstein, J. The elusive crystal structure of the neuraminidase inhibitor Tamiflu (oseltamivir phosphate): molecular details of action (2013), Chem. Commun. (Camb. ), 49, 1948-1950.
[Fujisaki 2013] Fujisaki, S.; Imai, M.; Takashita, E.; Taniwaki, T.; Xu, H.; Kishida, N.; Yokoyama, M.; Sato, H.; Tashiro, M.; Odagiri, T. Mutations at the monomer-monomer interface away from the active site of influenza B virus neuraminidase reduces susceptibility to neuraminidase inhibitor drugs (2013), J. Infect. Chemother., 19, 891-895.
[Bueren-Calabuig 2014] Bueren-Calabuig, J.A.; Pierdominici-Sottile, G.; Roitberg, A.E. Unraveling the differences of the hydrolytic activity of Trypanosoma cruzi trans-sialidase and Trypanosoma rangeli sialidase: a quantum mechanics-molecular mechanics modeling study (2014), J. Phys. Chem. B, 118, 5807-5816.
[Halbherr 2015] Halbherr, S.J.; Ludersdorfer, T.H.; Ricklin, M.; Locher, S.; Berger Rentsch, M.; Summerfield, A.; Zimmer, G. Biological and protective properties of immune sera directed to influenza virus neuraminidase (2015), J. Virol., 89, 1550-1563.
[Baek 2015] Baek, Y.H.; Song, M.S.; Lee, E.Y.; Kim, Y.I.; Kim, E.H.; Park, S.J.; Park, K.J.; Kwon, H.I.; Pascua, P.N.; Lim, G.J.; Kim, S.; Yoon, S.W.; Kim, M.H.; Webby, R.J.; Choi, Y.K. Profiling and characterization of potentially multidrug-resistant influenza neuraminidase 1 (N1) strains against neuraminidase inhibitors (2015), J. Virol., 89, 287-299.
[Nishikawa 2012] Nishikawa, T.; Shimizu, K.; Tanaka, T.; Kuroda, K.; Takayama, T.; Yamamoto, T.; Hanada, N.; Hamada, Y. Bacterial neuraminidase rescues influenza virus replication from inhibition by a neuraminidase inhibitor (2012), PLoS ONE, 7, e45371.
[Yang 2014] Yang, X.; Steukers, L.; Forier, K.; Xiong, R.; Braeckmans, K.; Van Reeth, K.; Nauwynck, H. A beneficiary role for neuraminidase in influenza virus penetration through the respiratory mucus (2014), PLoS ONE, 9, e110026.
[Tu 2018] Tu, V.; Abed, Y.; Fage, C.; Baz, M.; Boivin, G. Impact of R152K and R368K neuraminidase catalytic substitutions on in vitro properties and virulence of recombinant A(H1N1)pdm09 viruses (2018), Antiviral Res., 154, 110-115 .
[Guo 2018] Guo, L.; Chen, X.; Xu, L.; Xiao, M.; Lu, L. Enzymatic synthesis of 6-sialyllactose, a dominant sialylated human milk oligosaccharide, by a novel exo-alpha-sialidase from Bacteroides fragilis NCTC9343 (2018), Appl. Environ. Microbiol., 84, e00071-18 .
[Lee 2017] Lee, Y.; Youn, H.S.; Lee, J.G.; An, J.Y.; Park, K.R.; Kang, J.Y.; Ryu, Y.B.; Jin, M.S.; Park, K.H.; Eom, S.H. Crystal structure of the catalytic domain of Clostridium perfringens neuraminidase in complex with a non-carbohydrate-based inhibitor, 2-(cyclohexylamino)ethanesulfonic acid (2017), Biochem. Biophys. Res. Commun., 486, 470-475 .
[Huang 2015] Huang, K.; Wang, M.M.; Kulinich, A.; Yao, H.L.; Ma, H.Y.; Martinez, J.E.; Duan, X.C.; Chen, H.; Cai, Z.P.; Flitsch, S.L.; Liu, L.; Voglmeir, J. Biochemical characterisation of the neuraminidase pool of the human gut symbiont Akkermansia muciniphila (2015), Carbohydr. Res., 415, 60-65 .
[Lloren 2019] Lloren, K.K.S.; Kwon, J.J.; Choi, W.S.; Jeong, J.H.; Ahn, S.J.; Choi, Y.K.; Baek, Y.H.; Song, M.S. In vitro and in vivo characterization of novel neuraminidase substitutions in influenza A(H1N1)pdm09 virus identified using laninamivir-mediated in vitro selection (2019), J. Virol., 93, e01825-18.
[Pokorna 2018] Pokorna, J.; Pachl, P.; Karlukova, E.; Hejdanek, J.; Rezacova, P.; Machara, A.; Hudlicky, J.; Konvalinka, J.; Kozisek, M. Kinetic, Thermodynamic, and structural analysis of drug resistance mutations in neuraminidase from the 2009 pandemic Influenza virus (2018), Viruses, 10, E339 .